Organism: Arabidopsis thaliana
Source: PlantGSEA

Genes (39):
- MYB46 (myb domain protein 46)
- B70 (basic helix-loop-helix (bHLH) DNA-binding superfamily protein)
- AT4G28140 (Integrase-type DNA-binding superfamily protein)
- BZIP9 (basic leucine zipper 9)
- DAG1 (Dof-type zinc finger DNA-binding family protein)
- RAP2.11 (uncharacterized protein)
- NAC076 (NAC domain containing protein 76)
- bZIP6 (basic leucine-zipper 6)
- AT1G44830 (Integrase-type DNA-binding superfamily protein)
- MGT1 (magnesium transporter 1)
- ERD6 (Major facilitator superfamily protein)
- RD26 (NAC (No Apical Meristem) domain transcriptional regulator superfamily protein)
- BIN2 (Protein kinase superfamily protein)
- AT3G05150 (Major facilitator superfamily protein)
- VND7 (vascular related NAC-domain protein 7)
- PERK14 (Protein kinase superfamily protein)
- AT3G43430 (RING/U-box superfamily protein)
- AT5G43040 (Cysteine/Histidine-rich C1 domain family protein)
- bZIP5 (basic leucine-zipper 5)
- AGL12 (AGAMOUS-like 12)
- AT4G05170 (basic helix-loop-helix (bHLH) DNA-binding superfamily protein)
- GL2 (HD-ZIP IV family of homeobox-leucine zipper protein with lipid-binding START domain-containing protein)
- AT4G00940 (Dof-type zinc finger DNA-binding family protein)
- MGT2 (magnesium transporter 2)
- TMO6 (TARGET OF MONOPTEROS 6)
- GATA20 (GATA transcription factor 20)
- MGT7 (magnesium transporter 7)
- MGT9 (magnesium transporter 9)
- NAC3 (NAC domain containing protein 3)
- REV (Homeobox-leucine zipper family protein / lipid-binding START domain-containing protein)
- LRL3 (LJRHL1-like 3)
- AT4G28890 (RING/U-box superfamily protein)
- AT2G28810 (Dof-type zinc finger DNA-binding family protein)
- OBP2 (Dof-type zinc finger DNA-binding family protein)
- CPC (Homeodomain-like superfamily protein)
- MGT4 (magnesium transporter 4)
- MGT3 (magnesium transporter 3)
- IDD14 (indeterminate(ID)-domain 14)
- AT2G37950 (RING/FYVE/PHD zinc finger superfamily protein)

Gene list: PRIMARY_ROOT_DIFFERENTIATION_ZONE
PO:0003015 primary root differentiation zone
Collection: other
